# Chloropyramine H1-Antihistamine Immune Response Action Pathway (SMP0175097, PW176784)

Organism: Homo sapiens
Category: Metabolite Pathway / Drug Action

## Summary
Chloropyramine is a first-generation H1-antihistamine. H1-antihistamines interfere with the agonist action of histamine at the H1 receptor and are administered to attenuate inflammatory process in order to treat conditions such as allergic rhinitis, allergic conjunctivitis, and urticaria. H1-antihistamines act on H1 receptors in T-cells to inhibit the immune response, in blood vessels to constrict dilated blood vessels, and in smooth muscles of lungs and intestines to relax those muscles. H1-antihistamines interfere with the agonist action of histamine at the H1 receptor and are administered to attenuate inflammatory process in order to treat conditions such as allergic rhinitis, allergic conjunctivitis, and urticaria. Reducing the activity of the NF-κB immune response transcription factor through the phospholipase C and the phosphatidylinositol (PIP2) signalling pathways also decreases antigen presentation and the expression of pro-inflammatory cytokines, cell adhesion molecules, and chemotactic factors. Furthermore, lowering calcium ion concentration leads to increased mast cell stability which reduces further histamine release. First-generation antihistamines readily cross the blood-brain barrier and cause sedation and other adverse central nervous system (CNS) effects (e.g. nervousness and insomnia). Second-generation antihistamines are more selective for H1-receptors of the peripheral nervous system (PNS) and do not cross the blood-brain barrier. Consequently, these newer drugs elicit fewer adverse drug reactions.

## Proteins
Nuclear factor NF-kappa-B p105 subunit (NFKB1, P19838); Inositol 1,4,5-trisphosphate receptor type 1 (ITPR1, Q14643); Protein kinase C alpha type (PRKCA, P17252); Voltage-dependent P/Q-type calcium channel subunit alpha-1A (CACNA1A, O00555); Voltage-dependent L-type calcium channel subunit beta-1 (CACNB1, Q02641); Voltage-dependent calcium channel subunit alpha-2/delta-2 (CACNA2D2, Q9NY47); Histamine H1 receptor (HRH1, P35367); Phospholipase

## Genes in the diagram
PRKCB, GNAQ, PLCB1

## Compounds and other labels in the diagram
Antigen; Calcium; Chloropyramine; diacylglycerol; Histamine; Inhibition; Inositol 1,4,5-trisphosphate; Phosphatidylinositol 4,5-bisphosphate; Protein

## References
PMID 22035879, PMID 7913608, PMID 2174351, PMID 29126136, PMID 11118617, PMID 10760467, PMID 9628581, PMID 7945203, PMID 7852357, PMID 7500840, PMID 11176968, PMID 10049321, PMID 8898206, PMID 1385409, PMID 1309651, PMID 7916667, PMID 9880589, PMID 10766861